Left side:
- pyridoxamine 5'-phosphate [pyridoxamine 5'-phosphate(1−)]: CHEBI:58451; formula C8H12N2O5P, charge -1; SMILES Cc1ncc(COP(=O)([O-])[O-])c(C[NH3+])c1O
- 2-oxoglutarate [2-oxoglutarate(2−)]: CHEBI:16810; formula C5H4O5, charge -2; SMILES O=C([O-])CCC(=O)C(=O)[O-]
Right side:
- pyridoxal 5'-phosphate [pyridoxal 5'-phosphate(2−)]: CHEBI:597326; formula C8H8NO6P, charge -2; SMILES Cc1ncc(COP(=O)([O-])[O-])c(C=O)c1O
- L-glutamate [L-glutamate(1−)]: CHEBI:29985; formula C5H8NO4, charge -1; SMILES [NH3+][C@@H](CCC(=O)[O-])C(=O)[O-]
Reaction SMILES (left to right): CC1=C(O)C(C[NH3+])=C(COP(=O)([O-])[O-])C=N1.O=C([O-])CCC(=O)C(=O)[O-]>>[H]C(=O)C1=C(COP(=O)([O-])[O-])C=NC(C)=C1O.[NH3+][C@@H](CCC(=O)[O-])C(=O)[O-]
Status: approved, chemically balanced.

Literature: PMID:15610039

These participants make up RHEA:59824: pyridoxamine 5'-phosphate + 2-oxoglutarate = pyridoxal 5'-phosphate + L-glutamate
